A biochemical reaction

## Equation
GDP-6-deoxy-D-mannose + NAD+ <=> GDP-4-dehydro-6-deoxy-D-mannose + NADH + H+

## Compounds
- NAD+ (C00003, C21H28N7O14P2)
- NADH (C00004, C21H29N7O14P2)
- H+ (C00080, H)
- GDP-4-dehydro-6-deoxy-D-mannose (C01222, C16H23N5O15P2)
- GDP-6-deoxy-D-mannose (C03117, C16H25N5O15P2)

## Substrate-product pairs
- NAD+ / NADH (RC00001)
- GDP-4-dehydro-6-deoxy-D-mannose / GDP-6-deoxy-D-mannose (RC00182)

## Pathways
- Fructose and mannose metabolism (map00051)
- Biosynthesis of various nucleotide sugars (map00541)
- Metabolic pathways (map01100)
- Biosynthesis of nucleotide sugars (map01250)

## Modules
- GDP-D-Rha biosynthesis, GDP-Man => GDP-D-Rha (M01018)

The reaction described above: GDP-6-deoxy-D-mannose:NAD+ 4-oxidoreductase
KEGG reaction R03397

## Enzymes
- GDP-4-dehydro-D-rhamnose reductase (EC 1.1.1.187)
- GDP-4-dehydro-6-deoxy-D-mannose reductase (EC 1.1.1.281)

## Orthologs
- GDP-4-dehydro-6-deoxy-D-mannose reductase (rmd, K15856)

## Comment
- NADP+ (see R03399)

## Cross-references
- RHEA: 13828
